One lipid class (a kind of beta-D-galactosyl-(1->3)-N-acetyl-beta-D-galactosaminyl-(1->4)-[alpha-N-glycoloylneuraminosyl-(2->3)]-beta-D-galactosyl-(1->3)-N-acetyl-beta-D-galactosaminyl-(1->4)-beta-D-galactosyl-(1->4)-beta-D-glucosyl-(11')-ceramide(1-)), from SwissLipids.
SMILES: O[C@H]1[C@H]([C@H](O[C@H]([C@@H]1O)O[C@@H]2[C@H](O[C@@H](OC[C@@H]([C@@H](CCCCCCCCCCCCCCCCC)O)NC(=O)*)[C@@H]([C@H]2O)O)CO)CO)O[C@H]3[C@@H]([C@H]([C@@H](O)[C@H](O3)CO)O[C@@H]4O[C@@H]([C@@H]([C@@H]([C@H]4O)O[C@]5(O[C@]([C@@H]([C@H](C5)O)NC(CO)=O)([C@@H]([C@@H](CO)O)O)[H])C([O-])=O)O[C@H]6[C@@H]([C@H]([C@@H](O)[C@H](O6)CO)O[C@H]7[C@@H]([C@@H](O)[C@H]([C@H](O7)CO)O)O)NC(C)=O)CO)NC(C)=O

Name of this entry: Ganglioside GalGalNAc-GM1b(NeuGc)(d20:0).